grixazone biosynthesis

Organisms with evidence: Corynebacterium glutamicum ATCC 13032, Bacillus subtilis, Escherichia coli str. K-12 substr. MG1655, Methanocaldococcus jannaschii, Arabidopsis thaliana, Halomonas elongata DSM 2581, Vibrio cholerae, Streptomyces griseus
Source: MetaCyc
The source copy stores no step order; order and directions below are inferred from shared metabolites.

Steps:
1. L-aspartate + ATP => L-aspartyl-4-phosphate + ADP (EC 2.7.2.4; ASPARTATEKIN-RXN)
   enzyme: aspartokinase [Corynebacterium glutamicum], encoded by lysCβ (Cgl0251)
   enzyme: aspartate kinase I [Bacillus subtilis], encoded by dapG (BSU16760); inhibited by meso-diaminopimelate; located in cytosol
   enzyme: aspartate kinase [Escherichia coli], encoded by thrA (b0002); activated by L-homoserine; inhibited by L-threonine (competitive), L-lysine
   enzyme: aspartate kinase [Methanocaldococcus jannaschii], encoded by MJ0571; cofactors: Mg2+; inhibited by L-threonine (competitive)
   enzyme: aspartate kinase [Escherichia coli], encoded by lysC (b4024); inhibited by L-lysine (allosteric), S-(2-aminoethyl)-L-cysteine, L-leucine; located in cytosol
   enzyme: aspartate kinase [Escherichia coli], encoded by metL (b3940); located in cytosol
   enzyme: aspartate kinase [Arabidopsis thaliana], encoded by AK3 (At3g02020)
   enzyme: aspartate kinase II [Bacillus subtilis], encoded by lysCβ (BSU28470); activated by ammonium, K+; inhibited by L-lysine (noncompetitive)
   enzyme: aspartokinase [Halomonas elongata DSM 2581], encoded by lysC (E1V8H0)
   enzyme: aspartate kinase III [Bacillus subtilis], encoded by yclM (BSU03790); activated by L-threonine (allosteric); inhibited by L-lysine (noncompetitive)
2. L-aspartyl-4-phosphate + NADPH + H+ <=> L-aspartate 4-semialdehyde + phosphate + NADP+ (EC 1.2.1.11; ASPARTATE-SEMIALDEHYDE-DEHYDROGENASE-RXN)
   enzyme: aspartate-semialdehyde dehydrogenase [Methanocaldococcus jannaschii], encoded by asd (MJ0205)
   enzyme: aspartate semialdehyde dehydrogenase [Arabidopsis thaliana], encoded by AT1G14810 (Q8VYI4)
   enzyme: aspartate-β-semialdehyde dehydrogenase [Vibrio cholerae], encoded by asd (VC_2036)
   enzyme: aspartate-semialdehyde dehydrogenase [Halomonas elongata DSM 2581], encoded by asd (E1VB58); inhibited by formaldehyde
   enzyme: aspartate-semialdehyde dehydrogenase [Escherichia coli], encoded by asd (b3433); inhibited by glutathione, boric acid, 5,5'-dithio-bis-2-nitrobenzoate, ammonium, Na+, L-2-amino-4-oxo-5-chloropentanoate (competitive), K+, iodoacetate (noncompetitive), p-hydroxymercuribenzoate (noncompetitive), tris, N-ethylmaleimide (noncompetitive), L-cystine; located in cytosol
   enzyme: aspartate semialdehyde dehydrogenase [Bacillus subtilis], encoded by asd (BSU16750)
3. L-aspartate 4-semialdehyde + glycerone phosphate <=> 2-amino-4,5-dihydroxy-6-oxo-7-(phosphooxy)heptanoate (EC 4.1.2.56; RXN-13865)
   enzyme: 2-amino-4,5-dihydroxy-6-one-heptanoic acid-7-phosphate synthase [Streptomyces griseus], encoded by griI (A0JC77)
4. 2-amino-4,5-dihydroxy-6-oxo-7-(phosphooxy)heptanoate => H+ + 3-amino-4-hydroxybenzoate + phosphate + 2 H2O (EC 4.1.99.20; RXN-13866)
   enzyme: 3-amino-4-hydroxybenzoic acid synthase [Streptomyces griseus], encoded by griH (A0JC76); cofactors: Mn2+
5. 3-amino-4-hydroxybenzoate + ATP + NAD(P)H + H+ => 3-amino-4-hydroxybenzaldehyde + AMP + NAD(P)+ + diphosphate (RXN-13867)
   enzyme: 3-amino-4-hydroxybenzoic acid reductase [Streptomyces griseus], encoded by griD (Q9ZN74) + griC (Q9ZN75)
6. 2 3-amino-4-hydroxybenzaldehyde + N-acetyl-L-cysteine + 2 oxygen => grixazone A + 3 H2O + formate + H+ (EC 1.10.3.15; RXN-13868)
   enzyme: grixazone A synthase [Streptomyces griseus], encoded by griF (SGR_4246)
7. grixazone A + NAD+ + H2O => grixazone B + NADH + 2 H+ (RXN-13869)
   enzyme: grixazone B synthase, gene not recorded
8. 2 3-amino-4-hydroxybenzoate + N-acetyl-L-cysteine + 2 oxygen + H+ => grixazone B + 4 H2O + CO2 (EC 1.10.3.15; RXN-15414)
   enzyme: grixazone B synthase [Streptomyces griseus], encoded by griF (SGR_4246)
   follows step 4

Genes (15): lysCβ, dapG, thrA, MJ0571, lysC, metL, AK3, yclM, asd, AT1G14810, griI, griH, griD, griC, griF

Identifier: PWY-7153
Pathway class: Secondary Metabolite Biosynthesis
Expected taxonomic range: Actinomycetia
Key reactions: 3-amino-4-hydroxybenzaldehyde synthase; 3-amino-4-hydroxybenzoic acid synthase
